Organism: Escherichia coli O139:H28 (strain E24377A / ETEC)

Sub-pathway: 2-hydroxy-3-oxobutyl phosphate from D-ribulose 5-phosphate
Step 1 of 1: 3,4-dihydroxy-2-butanone 4-phosphate synthase, gene ribB (EcE24377A_3506), UniProt A7ZRS4, EC 4.1.99.12
  D-ribulose 5-phosphate = (2S)-2-hydroxy-3-oxobutyl phosphate + formate + H(+) [RHEA:18457]
  Cofactors: Mg(2+), Mn(2+)
  Function: Catalyzes the conversion of D-ribulose 5-phosphate to formate and 3,4-dihydroxy-2-butanone 4-phosphate.
  Evidence for the pathway: by sequence model

Sub-pathway: 5-amino-6-(D-ribitylamino)uracil from GTP
Step 1 of 4: GTP cyclohydrolase-2, gene ribA (EcE24377A_1479), UniProt A7ZL97, EC 3.5.4.25
  GTP + 4 H2O = 2,5-diamino-6-hydroxy-4-(5-phosphoribosylamino)-pyrimidine + formate + 2 phosphate + 3 H(+) [RHEA:23704]
  Cofactors: Zn(2+)
  Evidence for the pathway: by sequence model

Sub-pathway: riboflavin from 2-hydroxy-3-oxobutyl phosphate and 5-amino-6-(D-ribitylamino)uracil
Step 1 of 2: 6,7-dimethyl-8-ribityllumazine synthase, gene ribH (EcE24377A_0446), UniProt A7ZIG8, EC 2.5.1.78
  (2S)-2-hydroxy-3-oxobutyl phosphate + 5-amino-6-(D-ribitylamino)uracil = 6,7-dimethyl-8-(1-D-ribityl)lumazine + phosphate + 2 H2O + H(+) [RHEA:26152]
  Evidence for the pathway: by sequence model

Pathway: riboflavin biosynthesis (cofactor biosynthesis) in Escherichia coli O139:H28 (strain E24377A / ETEC).
